Equation: salicylaldehyde + NAD(+) + H2O = salicylate + NADH + 2 H(+)
Left side:
- salicylaldehyde: CHEBI:16008; formula C7H6O2, charge 0; SMILES O=Cc1ccccc1O
- NAD(+) [NAD(1−)]: CHEBI:57540; formula C21H26N7O14P2, charge -1; SMILES NC(=O)c1ccc[n+]([C@@H]2O[C@H](COP(=O)([O-])OP(=O)([O-])OC[C@H]3O[C@@H](n4cnc5c(N)ncnc54)[C@H](O)[C@@H]3O)[C@@H](O)[C@H]2O)c1
- H2O [water]: CHEBI:15377; formula H2O, charge 0; SMILES O
Right side:
- salicylate: CHEBI:30762; formula C7H5O3, charge -1; SMILES O=C([O-])c1ccccc1O
- NADH [NADH(2−)]: CHEBI:57945; formula C21H27N7O14P2, charge -2; SMILES NC(=O)C1=CN([C@@H]2O[C@H](COP(=O)([O-])OP(=O)([O-])OC[C@H]3O[C@@H](n4cnc5c(N)ncnc54)[C@H](O)[C@@H]3O)[C@@H](O)[C@H]2O)C=CC1
- 2 x H(+) [hydron]: CHEBI:15378; formula H, charge 1; SMILES [H+]
Reaction SMILES (left to right): [H]C(=O)C1=CC=CC=C1O.NC(=O)C1=CC=C[N+]([C@@H]2O[C@H](COP(=O)([O-])OP(=O)([O-])OC[C@H]3O[C@@H](N4C=NC5=C4N=CN=C5N)[C@H](O)[C@@H]3O)[C@@H](O)[C@H]2O)=C1.[H]O[H]>>O=C([O-])C1=C(O)C=CC=C1.NC(=O)C1=CN([C@@H]2O[C@H](COP(=O)([O-])OP(=O)([O-])OC[C@H]3O[C@@H](N4C=NC5=C4N=CN=C5N)[C@H](O)[C@@H]3O)[C@@H](O)[C@H]2O)C=CC1.[H+].[H+]
Status: approved, chemically balanced.
Specific form of: an aromatic aldehyde + NAD(+) + H2O = an aromatic carboxylate + NADH + 2 H(+) (RHEA:11804)

Enzymes curated in Swiss-Prot (2 proteins, 2 organisms):
- Pseudomonas putida (Arthrobacter siderocapsulatus): nahF (P0A391)
- Pseudomonas sp. (strain C18): doxF (P0A390)

Literature: PMID:1447127, PMID:8226631

Enzyme classification: EC 1.2.1.65, salicylaldehyde dehydrogenase
Gene Ontology function: GO:0018485 salicylaldehyde dehydrogenase (NAD+) activity
Cross-references: MetaCyc 1.2.1.65-RXN; KEGG R02941
Rhea entry RHEA:18537.
